MNXR164434: plant 4alpha-monomethylsterol monooxygenase

Reaction: 4alpha-carboxy-ergosta-7,24(24(1))-dien-3beta-ol (MNXM10249) + 6 an oxidized b-type cytochrome (MNXM726594) + 4 H2O (WATER) = 24-methylidenelophenol (MNXM1371336) + 6 a reduced b-type cytochrome (MNXM726611) + 3 O2 (MNXM735438)
Not balanced or not checked.
Compounds:
- 4alpha-carboxy-ergosta-7,24(24(1))-dien-3beta-ol (MNXM10249; chebi:142850), C29H45O3, charge -1, SMILES C=C(CC[C@@H](C)[C@H]1CC[C@H]2C3=CC[C@H]4[C@H](C(=O)[O-])[C@@H](O)CC[C@]4(C)[C@H]3CC[C@]12C)C(C)C
- an oxidized b-type cytochrome (MNXM726594; metacycM:Cytochromes-B-Oxidized), C34H30FeN4O4*, charge -1, SMILES [*][Fe-]123N4C5=CC6=[N+]1C(=CC1=C(C=C)C(C)=C(C=C7C(C)=C(CCC(=O)[O-])C(=[N+]72)C=C4C(CCC(=O)[O-])=C5C)N13)C(C)=C6C=C
- H2O (WATER; mnx:WATER), H2O, charge 0, SMILES [H]O[H]
- 24-methylidenelophenol (MNXM1371336; chebi:29107), C29H48O, charge 0, SMILES C=C(CC[C@@H](C)[C@H]1CC[C@H]2C3=CC[C@H]4[C@H](C)[C@@H](O)CC[C@]4(C)[C@H]3CC[C@]12C)C(C)C
- a reduced b-type cytochrome (MNXM726611; metacycM:Cytochromes-B-Reduced), C34H30FeN4O4*, charge -2, SMILES [*][Fe-2]123N4C5=CC6=[N+]1C(=CC1=C(C=C)C(C)=C(C=C7C(C)=C(CCC(=O)[O-])C(=[N+]72)C=C4C(CCC(=O)[O-])=C5C)N13)C(C)=C6C=C
- O2 (MNXM735438; chebi:15379), O2, charge 0, SMILES O=O
EC numbers: 1.14.18.11 (plant 4alpha-monomethylsterol monooxygenase)

The same reaction in each source database:
- MetaCyc RXN-19724: 24-methylidenelophenol + 3 dioxygen + 6 a ferrocytochrome b5 + 5 H+ => 4alpha-carboxy-ergosta-7,24(241)-dien-3beta-ol + 6 a ferricytochrome b5 + 4 H2O
